The TRPA1-activating Peptide, Tx Ueg-12-1 (Tx-Ueg) Family (TC 8.B.33)

Transporter Classification Database family. Class 8: Accessory Factors Involved in Transport; subclass 8.B: Ribosomally synthesized protein/peptide toxins/agonists that target channels and carriers.

The TRPA1-activating Peptide, Tx Ueg-12-1 (Tx-Ueg) Family This toxin potentiates activation of mammalian TRPA1, a non-selective cation channel involved in perception of pain. It has an analgesic and anti-inflammatory effect in vivo. It also has antibacterial activity against C. glutamicum (MIC=50 μM) and, to a lesser extent, against S. aureus but not against P. aeruginosa or E. coli (Logashina et al. 2017). It has been detected in mucus secreted from ectoderm. It has no effect on mammalian TRPV1 orTRPV3. It is said to belongs to the Cnidaria small cysteine-rich protein (SCRiP) family. {ECO:0000305}, but BLAST against the NCBI database does not bring up close homologues.